L-methionine biosynthesis via salvage pathway in Xanthomonas euvesicatoria pv. vesicatoria (strain 85-10) (Xanthomonas campestris pv. vesicatoria)

Class: Amino-acid biosynthesis

Sub-pathway: L-methionine from S-methyl-5-thio-alpha-D-ribose 1-phosphate
Step 1 of 6: Methylthioribose-1-phosphate isomerase, gene mtnA (XCV1671), UniProt Q3BV11, EC 5.3.1.23
  5-(methylsulfanyl)-alpha-D-ribose 1-phosphate = 5-(methylsulfanyl)-D-ribulose 1-phosphate [RHEA:19989]
  Evidence for the pathway: by sequence model
Step 2 of 6: Methylthioribulose-1-phosphate dehydratase, gene mtnB (XCV1886), UniProt Q3BUE6, EC 4.2.1.109
  5-(methylsulfanyl)-D-ribulose 1-phosphate = 5-methylsulfanyl-2,3-dioxopentyl phosphate + H2O [RHEA:15549]
  Cofactors: Zn(2+)
  Evidence for the pathway: by sequence model
Step 3 of 6: Enolase-phosphatase E1, gene mtnC (XCV1884), UniProt Q3BUE8, EC 3.1.3.77
  5-methylsulfanyl-2,3-dioxopentyl phosphate + H2O = 1,2-dihydroxy-5-(methylsulfanyl)pent-1-en-3-one + phosphate [RHEA:21700]
  Cofactors: Mg(2+)
  Function: Bifunctional enzyme that catalyzes the enolization of 2,3-diketo-5-methylthiopentyl-1-phosphate (DK-MTP-1-P) into the intermediate 2-hydroxy-3-keto-5-methylthiopentenyl-1-phosphate (HK-MTPenyl-1-P), which is then dephosphorylated to form the acireductone 1,2-dihydroxy-3-keto-5-methylthiopentene (DHK-MTPene).
  Evidence for the pathway: by sequence model
Step 4 of 6: Enolase-phosphatase E1, gene mtnC (XCV1884), UniProt Q3BUE8, EC 3.1.3.77
  5-methylsulfanyl-2,3-dioxopentyl phosphate + H2O = 1,2-dihydroxy-5-(methylsulfanyl)pent-1-en-3-one + phosphate [RHEA:21700]
  Cofactors: Mg(2+)
  Evidence for the pathway: by sequence model
Step 5 of 6: Acireductone dioxygenase, gene mtnD (XCV1885), UniProt Q3BUE7, EC 1.13.11.54, 1.13.11.53
  1,2-dihydroxy-5-(methylsulfanyl)pent-1-en-3-one + O2 = 3-(methylsulfanyl)propanoate + CO + formate + 2 H(+) [RHEA:14161]
  1,2-dihydroxy-5-(methylsulfanyl)pent-1-en-3-one + O2 = 4-methylsulfanyl-2-oxobutanoate + formate + 2 H(+) [RHEA:24504]
  Cofactors: Fe(2+), Ni(2+)
  Function: Catalyzes 2 different reactions between oxygen and the acireductone 1,2-dihydroxy-3-keto-5-methylthiopentene (DHK-MTPene) depending upon the metal bound in the active site. Fe-containing acireductone dioxygenase (Fe-ARD) produces formate and 2-keto-4-methylthiobutyrate (KMTB), the alpha-ketoacid precursor of methionine in the methionine recycle pathway. Ni-containing acireductone dioxygenase (Ni-ARD) produces methylthiopropionate, carbon monoxide and formate, and does not lie on the methionine recycle pathway.
  Evidence for the pathway: by sequence model
